Reaction: H(+) (MNXM1) [side 1] + ADP (MNXM40333) [side 1] + Tenuecyclamide C (MNXM83591) [side 1] + phosphate (MNXM9) [side 1] = ATP (MNXM3) [side 1] + Tenuecyclamide C (MNXM83591) [side 2] + H2O (WATER) [side 1]
Mass and charge balanced. Transport between compartments.
Compounds:
- H(+) (MNXM1; mnx:PROTON), H, charge 1, SMILES [H+]
- ADP (MNXM40333; chebi:456216), C10H12N5O10P2, charge -3, SMILES NC1=NC=NC2=C1N=CN2[C@@H]1O[C@H](COP(=O)([O-])OP(=O)([O-])[O-])[C@@H](O)[C@H]1O
- Tenuecyclamide C (MNXM83591; chebi:208732), C20H22N6O4S3, charge 0, SMILES CSCC[C@@H]1NC(=O)C2=CSC(=N2)CNC(=O)C2=C(C)OC(=N2)[C@H](C)NC(=O)C2=CSC1=N2
- phosphate (MNXM9; chebi:43474), HO4P, charge -2, SMILES [H]OP(=O)([O-])[O-]
- ATP (MNXM3; chebi:30616), C10H12N5O13P3, charge -4, SMILES NC1=NC=NC2=C1N=CN2[C@@H]1O[C@H](COP(=O)([O-])OP(=O)([O-])OP(=O)([O-])[O-])[C@@H](O)[C@H]1O
- H2O (WATER; mnx:WATER), H2O, charge 0, SMILES [H]O[H]

The same reaction in each source database:
- ModelSEED: H2O [inside] + ATP [inside] + tenuecyclamide C [outside] = ADP [inside] + Phosphate [inside] + H+ [inside] + tenuecyclamide C [inside]

Names: oligopeptide-transporting ATPase; 3.6.3.23-RXN.ce.metaexp.CPD-10402_CPD-10402; ATP phosphohydrolase (oligopeptide-importing); oligopeptide permease
EC numbers: 3.6.3.23 (Transferred entry: 7.4.2.6)
Source identifiers: ModelSEED rxn18622
MetaNetX MNXR174935
